Caption: Anticancer effect of xanthohumol induces growth inhibition and apoptosis of human liver cancer through NF-κB/p53-apoptosis signaling pathway.
Paper: Anticancer effect of xanthohumol induces growth inhibition and apoptosis of human liver cancer through NF-κB/p53-apoptosis signaling pathway. XIANGQIAN ZHAO, et al. Oncol Rep. 2016 Feb;35(2):669-675. PMC4689487, F12
Pathway figure: Anticancer effect of xanthohumol induces growth inhibition and apoptosis of human liver cancer through NFKB/p53-apoptosis signaling pathway
